NCKAP1: pathway-derived functional interactions
Reactome functional interaction network. Organism: Homo sapiens.

NCKAP1 acts on [activation, same complex, shared input] ACTR2, ACTR3, ARPC1B, ARPC2, ARPC3, ARPC4, ARPC5.
NCKAP1 acts on [activation, same complex] WASF2.
NCKAP1 acts on [activation] DIAPH1.
NCKAP1 inhibits (-) [inhibition] DIAPH3.
NCKAP1 is acted on by [activation, catalysis] ABL1.
NCKAP1 is acted on by [activation, same complex, shared input] BAIAP2, RAC1.
NCKAP1 is acted on by [catalysis] MAPK1, MAPK3.
NCKAP1 is acted on by [expression control] EP300, JUN.
NCKAP1 is functionally linked, without direction, to [same complex, shared input] ABI1, ACTB, ACTG1, ARPC1A, CYFIP2, RAC3.
NCKAP1 is functionally linked, without direction, to [same complex] ABI2, BRK1, CYFIP1, NCKAP1L, WASF1.